Ortholog: RNA polymerase sigma-32 factor
KEGG ortholog K03089
Symbol: rpoH

## Functional classification
* KEGG Orthology (KO) > Brite Hierarchies > Protein families: genetic information processing > Transcription machinery
* Transcription machinery > Prokaryotic type > Bacterial type > RNA polymerase > Sigma factors

## Genes in model organisms
* Escherichia coli K-12 MG1655: rpoH
* Pseudomonas aeruginosa PAO1: rpoH

## Cross-references
* COG: COG0568
* GO: 0016987

## References
* Zhao K et al. The global transcriptional response of Escherichia coli to induced sigma 32 protein involves sigma 32 regulon activation followed by inactivation and degradation of sigma 32 in vivo. J Biol Chem 280:17758-68 (2005) PMID:15757896
